Candidate Homo sapiens genes, from OCR of the figure and alias matching: MAPK7, AR, MEA1

Caption: Activation profiles for signaling pathways Erk5, mitochondrial apoptosis and TGF-beta that were changed significantly in all GSCs/GSC_IR pairs tested. Numbers correspond to pathway activation scores (PAS) determined for individual pairs.
Paper: Diversity of Clinically Relevant Outcomes Resulting from Hypofractionated Radiation in Human Glioma Stem Cells Mirrors Distinct Patterns of Transcriptomic Changes. Darius Kalasauskas, et al. Cancers (Basel). 2020 Mar;12(3):570. PMC7139840
Pathway figure: Diversity of Clinically Relevant Outcomes Resulting from Hypofractionated Radiation in Human Glioma Stem Cells Mirrors Distinct Patterns of Transcriptomic Changes
